dinophysistoxin 2
organism not stated, Comparative Toxicogenomics Database, MeSH C076221

Interactions in context:
- dinophysistoxin 2 binds to [PPP2R1A protein binds to PPP2CA protein] (PMID 19916524)
